Class: G protein-coupled receptor

Ligands:
RTI-122 (agonist; pEC50 8.0; human; PMID 36749855)
RTI-13951-33 (agonist, selective; pEC50 7.6; human; PMID 30011199)
compound 2 [PMID: 24793972] (agonist, full agonist; pEC50 6.2; human; PMID 24793972)

Target: GPR88
Family: Class A Orphans with only surrogate ligands
Genes: human GPR88; mouse Gpr88; rat Gpr88